EC 1.1.1.200: aldose-6-phosphate reductase (NADPH) (BRENDA)
Reaction: D-sorbitol 6-phosphate + NADP+ = D-glucose 6-phosphate + NADPH + H+
Class: Oxidoreductases > Acting on the CH-OH group of donors > With NAD+ or NADP+ as acceptor
Synonyms: A6PR, A6PR1, A6PR2, A6PRase, Ald6PRase, alditol 6-phosphate:NADP 1-oxidoreductase, aldose-6-P reductase, aldose-6-phosphate reductase, aldose-6-phosphate reductase [NADPH], NADP-S6PDH, NADPH-dependent aldose 6-phosphate reductase, reductase, aldose 6-phosphate, S6PDH, sorbitol-6-phosphate dehydrogenase
MetaCyc pathways: D-sorbitol biosynthesis I

Loescher, W.H.; Marlow, G.C.; Kennedey, R.A. Sorbitol metabolism and sink-source interconversions in developing apple leaves (1982), Plant Physiol., 70, 335-339.
Organisms: Malus domestica
Protein: apple, cv. Starkrimson
Substrates and products: D-sorbitol 6-phosphate + NADP+ -> D-glucose 6-phosphate + NADPH + H+
Cofactors: NADP+
Specific activity: measurement during development; 13530 µmol/min/mg (leaf base); 18400 µmol/min/mg (leaf tip)
Source tissue: leaf (photosynthetically active tissue)

Negm, F.B.; Loescher, W.H. Characterization and partial purification of aldose-6-phosphate reductase (alditol-6-phosphate:NADP 1-oxidoreductase) from apple leaves (1981), Plant Physiol., 67, 139-142.
Organisms: Malus domestica, Prunus armeniaca, Prunus persica, Pyrus communis
Protein: apple, cv. Starkrimson; cv. Antonovka; cv. Golden Delicious [Malus domestica]; apricot, cv. Perfection [Prunus armeniaca]; peach, cv. Redhaven [Prunus persica]; pear, cv. Conference, cv. Bartlett [Pyrus communis]
Natural substrates and products: important role in sorbitol synthesis [Prunus armeniaca, Prunus persica, Malus domestica, Pyrus communis]
Substrates and products: 2-deoxy-D-glucose 6-phosphate + NADPH -> ? (reduced at low rate) [Malus domestica]; D-galactose 6-phosphate + NADPH <=> ? (reduced at a higher rate than D-glucose 6-phosphate) [Malus domestica]; D-mannose 6-phosphate + NADPH -> ? (reduced at low rate) [Malus domestica]; D-sorbitol 6-phosphate + NADP+ <=> D-glucose 6-phosphate + NADPH + H+ [Prunus armeniaca, Prunus persica, Malus domestica, Pyrus communis]; not: D-glucose 1-phosphate, D-fructose 6-phosphate, D-ribose 5-phosphate, D-glucose, sorbitol [Malus domestica]
Cofactors: no activity with NAD+ or NADH [Malus domestica]; NADP+ [Malus domestica]; NADPH [Malus domestica]
Inhibitors (-): AgNO3 (complete inhibition at 0.1 mM) [Malus domestica]; cysteine (47% inhibition of oxidation and 11% inhibition of reduction at 10 mM) [Malus domestica]; iodoacetate (42% inhibition of oxidation and 19% inhibition of reduction at 10 mM) [Malus domestica]; Na2EDTA (35% inhibition of oxidation and 11% inhibition of reduction at 10 mM) [Malus domestica]; p-chloromercuribenzoate (complete inhibition at 1.0 mM) [Malus domestica]; ZnSO4 (complete inhibition of oxidation and 80% inhibition of reduction at 1.25 mM) [Malus domestica]
KM: 0.2 mM for D-glucose 6-phosphate [Malus domestica]; 3.9 mM for D-sorbitol 6-phosphate [Malus domestica]
Specific activity: measurement during development [Malus domestica]; distribution in Rosaceae species [Prunus armeniaca, Prunus persica, Malus domestica, Pyrus communis]; 628 µmol/min/mg [Malus domestica]
Source tissue: leaf (photosynthetically active tissue) [Prunus armeniaca, Prunus persica, Malus domestica, Pyrus communis]
pH optimum: 9.5 (both directions) [Malus domestica]
pH range: 8.5-10.1 (about 50% of activity maximum at pH 8.5 and 10.1) [Malus domestica]
Temperature optimum: 30-35 °C (D-sorbitol 6-phosphate oxidation) [Malus domestica]; 35 °C (D-glucose 6-phosphate reduction) [Malus domestica]
Temperature range: no activity at 50°C [Malus domestica]
Storage: 1°C, 1 week, partially purified enzyme [Malus domestica]

Zhou, R.; Sicher, R.C.; Cheng, L.; Quebedeaux, B. Regulation of apple leaf aldose-6-phosphate reductase activity by inorganic phosphate and divalent cations (2003), Funct. Plant Biol., 30, 1037-1043.
Organisms: Malus domestica
Protein: Borkh. cv. Gala
Substrates and products: D-glucose 6-phosphate + NADPH <=> D-sorbitol 6-phosphate + NADP+; D-sorbitol 6-phosphate + NADP+ <=> D-glucose 6-phosphate + NADPH + H+
Cofactors: NADP+; NADPH
Metals and ions: CaCl2 (2.5 mM, in presence of 5 mM substrate, 40% increase in activity); MgCl2 (2.5 mM, in presence of 5 mM substrate, 52% increase in activity)
Inhibitors (-): CaCl2 (2.5 mM, in presence of 50 mM substrate, 12% decrease in activity); CuCl2; MgCl2 (2.5 mM, in presence of 50 mM substrate, 12% decrease in activity); phosphate (mixed-type inhibition); ZnCl2 (2 mM, 58% inhibition, partially reversible by EDTA)
Ki: 0.42 mM for phosphate (pH 9.0)
KM: 1.7 mM for D-sorbitol-6-phosphate (pH 9.0); 3 mM for D-sorbitol-6-phosphate (pH 9.0); 5.1 mM for D-Glucose-6-phosphate (pH 9.0, presence of 2.5 mM MgCl2); 9.8 mM for D-Glucose-6-phosphate (pH 9.0)
Specific activity: 7.94 µmol/min/mg (pH 9.0)
Source tissue: leaf (fully developed)
Subunits: dimer (2 * 33000, SDS-PAGE)
Molecular weight: 33000 Da (2 * 33000, SDS-PAGE); 68000 Da (gel filtration)

Cheng, L.; Zhou, R.; Reidel, E.J.; Sharkey, T.D.; Dandekar, A.M. Antisense inhibition of sorbitol synthesis leads to up-regulation of starch synthesis without altering CO2 assimilation in apple leaves (2005), Planta, 220, 767-776.
Organisms: Malus domestica
Protein: Greensleeves
Natural substrates and products: when sorbitol synthesis is decreased by antisense inhibition of A6PR expression, cytosolic FBPase activity in vivo is down-regulated to reduce the carbon flux to cytosol and starch synthesis in the chloroplast is consequently upregulated
Cloning: Greensleeves apple is transformed with a cDNA encoding aldose 6-phosphate reductase in the antisense orientation. Antisense expression of A6PR decreases A6PR activity in mature leaves to approximately 15-30% of the untransformed control. The antisense plants have lower concentrations of sorbitol but higher concentrations of sucrose and starch in mature leaves at both dusk and predawn
Names used: A6PR; S6PDH; sorbitol-6-phosphate dehydrogenase

Li, T.H.; Li, S.H. Enzymatic regulation of sorbitol metabolism in micropropagated apple plants in response to water stress (2007), Eur. J. Hort. Sci., 72, 12-19.
Organisms: Malus domestica
Natural substrates and products: effects of mild and severe water stress on the sorbitol metabolism in leaves, A6PR activity is increased in response to water stress, while sorbitol accumulates under mild to moderate stress but is decreased under severe stress in leaves, overview
Activators (+): enzyme activity is rapidly induced by water stress
Source tissue: leaf
Names used: A6PR; aldose-6-phosphate reductase

Li, W.D.; Duan, W.; Fan, P.G.; Yan, S.T.; Li, S.H. Photosynthesis in response to sink-source activity and in relation to end products and activities of metabolic enzymes in peach trees (2007), Tree Physiol., 27, 1307-1318.
Organisms: Prunus persica
Natural substrates and products: effects of fruit removal on the carbon metabolism in leaves, the enzyme activity ins increased after fruit removal, although starch and sorbitol accumulate in the leaves, overview
Source tissue: leaf (from a 1-year-old shoot, and from limbs carrying fruits or with fruits removed, the leaves of the latter show increased enzyme activity)
Names used: aldose-6-phosphate reductase

Figueroa, C.M.; Iglesias, A.A. Aldose-6-phosphate reductase from apple leaves: Importance of the quaternary structure for enzyme activity (2010), Biochimie, 92, 81-88.
Organisms: Malus domestica
Protein: S6PDH (P28475)
Substrates and products: D-glucitol-6-phosphate <=> D-glucose 6-phosphate + NADPH + H+; D-glucose 6-phosphate + NADPH + H+ <=> D-glucitol-6-phosphate + NADP+; both, the N- and the C-term tagged enzymes exhibit similar affinity toward substrates
Inhibitors (-): (NH4)2SO4; KCl; no significant differences in activity when ATP, ADP, AMP, ADP-glucose, UTP, UDP-glucose, inorganic phosphate or diphosphate (5 mM each), 10% (v/v) glycerol, 500 mM glucitol or 20% (w/v) sucrose are added to the enzyme assay mixture; NaCl (200 mM cause about 65% inhibition of the enzyme activity); NH4Cl
kcat: 0.0011 s-1 for D-glucitol-6-phosphate (C-term tagged enzyme); 0.009 s-1 for D-glucose 6-phosphate (C-term tagged enzyme); 0.222 s-1 for D-glucitol-6-phosphate (N-term tagged enzyme); 0.7 s-1 for D-glucose 6-phosphate (N-term tagged enzyme)
Specific activity: 0.017 µmol/min/mg (C-term tagged enzyme, purified enzyme); 0.136 µmol/min/mg (N-term tagged enzyme, crude extract); 1.25 µmol/min/mg (N-term tagged enzyme, 9.2fold purified)
Localisation: soluble (level of soluble recombinant enzyme is much higher in the N-term tagged protein than in the C-term tagged one. In the C-term tagged one the majority of the protein is in the insoluble form)
Source tissue: leaf
Subunits: dimer (gel filtration, N-term tagged enzyme); monomer (gel filtration, C-term tagged enzyme)
Molecular weight: 34900 Da (sequence analysis, A6PRase); 39000 Da (gel filtration, C-term tagged enzyme); 68000 Da (gel filtration, N-term tagged enzyme)
pH range: 6-10 (N- and the C-term tagged enzymes. Both recombinant enzymes similarly show optimal activity in a broad pH range in the direction of D-glucose 6-phosphate reduction, and a narrow range (pH 9.0-10.0) in the opposite oxidative direction)
Storage: -80°C, 25 mM Tris-HCl buffer, pH 8.0, 300 mM NaCl, 1 mM beta-mercaptoethanol, 10% (v/v) glycerol, 1 mM EDTA, 0.5 mM DTT, 6 months
Cloning: amplified gene cloned into the pGEM-T Easy vector, heterologous expression with a His-tag alternatively placed in the N- or C-terminus in Escherichia coli BL21 Star (DE3) cells
Purification: one-step protein purification by immobilized metal affinity chromatography, N-term tagged protein 95% pure, C-term tagged one 75% pure
Names used: A6PRase; aldose-6-phosphate reductase

Suzuki, Y.; Dandekar, A.M. Sucrose induces expression of the sorbitol-6-phosphate dehydrogenase gene in source leaves of loquat (2014), Physiol. Plant., 150, 355-362.
Organisms: Rhaphiolepis bibas
Protein: cultivar Mogi
Natural substrates and products: D-sorbitol 6-phosphate + NADP+ -> D-glucose 6-phosphate + NADPH + H+
Cofactors: NADP+
Expression: down-regulated (enzyme transcription is decreased to 40% by 800 mM sorbitol); up-regulated (At 400 mM sucrose and 400 mM fructose, transcription increases by approximately 4fold. Palatinose increases the enzyme transcription much more drastically than sucrose. Mannose and 3-O-methylglucose also increase enzyme transcription)
Source tissue: leaf
Names used: S6PDH

Yadav, R.; Prasad, R. Identification and functional characterization of sorbitol-6-phosphate dehydrogenase protein from rice and structural elucidation by in silico approach (2014), Planta, 240, 223-238.
Organisms: Oryza sativa
Substrates and products: D-glucose 6-phosphate + NADPH + H+ <=> D-sorbitol 6-phosphate + NADP+; D-sorbitol 6-phosphate + NADP+ <=> D-glucose 6-phosphate + NADPH + H+; no activity against mannose 6-phosphate
Cofactors: NADP+; NADPH
KM: 7.21 mM for D-sorbitol 6-phosphate (at pH 8.0 and 25°C); 15.9 mM for D-glucose 6-phosphate (at pH 8.0 and 25°C)
Specific activity: 0.477 µmol/min/mg (with D-sorbitol 6-phosphate as substrate, at pH 8.0 and 25°C); 0.603 µmol/min/mg (with D-glucose 6-phosphate as substrate, at pH 8.0 and 25°C)
Function: physiological function (sorbitol-6-phosphate dehydrogenase is a key enzyme for sorbitol synthesis and plays an important role in the alleviation of salinity stress in plants)
Subunits: x * 39000, SDS-PAGE
Molecular weight: 39000 Da (x * 39000, SDS-PAGE)
Cloning: expressed in Escherichia coli BL21 cells
Purification: Ni-NTA column chromatography
Names used: S6PDH

Almaghamsi, A.; Nosarzewski, M.; Kanayama, Y.; Archbold, D.D. Effects of abiotic stresses on sorbitol biosynthesis and metabolism in tomato (Solanum lycopersicum) (2021), Funct. Plant Biol., 48, 286-297 .
Organisms: Solanum lycopersicum
Natural substrates and products: D-glucose 6-phosphate + NADPH + H+ -> D-sorbitol 6-phosphate + NADP+
Cofactors: NADPH
Inhibitors (-): not affected by sorbinil
Expression: up-regulated (enzyme expression is upregulated during drought and salt stress. Transcript in wild type tomato leaves increases significantly during drought and salt stress when compared with the well-watered control and is 2.2fold and 2.1fold that of the control, respectively)
Source tissue: leaf
Names used: A6PR

Rojas, B.; Wurman, J.; Zamudio, M.; Donoso, A.; Cabedo, P.; Díaz, F.; Stange, C.; Handford, M. AtA6PR1 and AtA6PR2 encode putative aldose 6-phosphate reductases that are cytosolically localized and respond differentially to cold and salt stress in Arabidopsis thaliana (2019), J. Plant Biochem. Biotechnol., 28, 114-119 .
Organisms: Arabidopsis thaliana
Natural substrates and products: D-glucose 6-phosphate + NADPH + H+ -> D-sorbitol 6-phosphate + NADP+
Cofactors: NADPH
Expression: down-regulated (isoform A6PR2 levels decrease in both roots and rosette leaves in cold stress (4°C). Isoform A6PR1 levels fall in leaves under salt stress (150 mM NaCl)); up-regulated (isoform A6PR1 transcripts increase in roots in cold stress (4°C). Isoform A6PR2 responds positively in roots under salt stress (150 mM NaCl))
Localisation: cytosol
Source tissue: cauline leaf; flower; leaf; root; silique; stem
Subunits: x * 35000, SDS-PAGE
Names used: A6PR1 (isoform); A6PR2 (isoform)

Hartman, M.; Figueroa, C.; Arias, D.; Iglesias, A. Inhibition of recombinant aldose-6-phosphate reductase from peach leaves by hexose-phosphates, inorganic phosphate and oxidants (2017), Plant Cell Physiol., 58, 145-155 .
Organisms: Prunus persica
Protein: A5JUQ9 (cultivar Flordakin)
Natural substrates and products: D-glucose 6-phosphate + NADPH + H+ <=> D-sorbitol 6-phosphate + NADP+; D-sorbitol 6-phosphate + NADP+ <=> D-glucose 6-phosphate + NADPH + H+
Substrates and products: almost no activity with mannose 6-phosphate or ribose 5-phosphate, no activity with NADH and NAD+
Cofactors: NADP+; NADPH
Metals and ions: no significant effects are observed when the activity of the enzyme is assayed in the presence of 5 mM Mg2+ or Ca2+
Inhibitors (-): D-fructose 1,6-bisphosphate (about 40% inhibition at 20 mM); D-fructose 6-phosphate (about 40% inhibition at 20 mM); D-galactose 1-phosphate (about 40% inhibition at 20 mM); D-glucose 1-phosphate (about 55% inhibition at 20 mM); D-ribose 5-phosphate (about 40% inhibition at 20 mM); Diamide (enzymatic activity decreases to approximately 7% at 500 mM diamide); H2O2 (H2O2 oxidation causes enzyme inactivation in a time- and concentration-dependent manner); mannose 1-phosphate (about 40% inhibition at 20 mM); mannose 6-phosphate (about 30% inhibition at 20 mM); no inhibition by D-trehalose 6-phosphate, D-fructose 2,6-bisphosphate, D-xylitol, D-glucose and D-fructose. Not affected by 5 mM GSSG; phosphate (competitive inhibitor)
Ki: 9.07 mM for D-glucose 1-phosphate (at pH 8.0 and 25°C); 26 mM for D-fructose 1,6-bisphosphate (at pH 8.0 and 25°C); 29.6 mM for phosphate (at pH 8.0 and 25°C); 55.4 mM for D-fructose 6-phosphate (at pH 8.0 and 25°C)
KM: 0.031 mM for NADPH (at pH 8.0 and 25°C); 0.059 mM for NADP+ (at pH 8.0 and 25°C); 3.5 mM for D-glucose 6-phosphate (at pH 8.0 and 25°C); 11 mM for D-glucose 6-phosphate (at pH 8.0 and 25°C)
Source tissue: leaf
Subunits: homodimer (2 * 35000, SDS-PAGE); homodimer (2 * 34800, calculated from amino acid sequence)
Molecular weight: 67000 Da (gel filtration)
pI: 7.9 (calculated from amino acid sequence)
Stability: enzyme thiolation with oxidized glutathione protects the enzyme from insolubilization caused by diamide, while incubation with NADP+ completely prevents enzyme precipitation
Oxidation stability: NADP+ protects the enzyme from oxidative insolubilization
Cloning: expressed in Escherichia coli BL21 Star (DE3) cells
Purification: HisTrap column chromatography
Names used: Ald6PRase

Yang, J.; Zhang, J.; Li, C.; Zhang, Z.; Ma, F.; Li, M. Response of sugar metabolism in apple leaves subjected to short-term drought stress (2019), Plant Physiol. Biochem., 141, 164-171 .
Organisms: Malus domestica
Natural substrates and products: D-glucose 6-phosphate + NADPH + H+ -> D-sorbitol 6-phosphate + NADP+
Cofactors: NADPH
Function: metabolism (the enzyme regulates sorbitol synthesis)
Expression: up-regulated (the enzyme shows significantly increased activity and expression above the control levels after 2 days without watering, whereas enzyme activity decreases on the following day but returns to the control level 2 days after rewatering)
Source tissue: leaf
Names used: A6PR